CPSF7: pathway-derived functional interactions
Reactome functional interaction network. Organism: Homo sapiens.

CPSF7 acts on [catalysis, same complex, shared input] ALYREF, CASC3, CDC40, CHTOP, CPSF1, CPSF2, CPSF3, CPSF4, CSTF1, CSTF2, CSTF2T, CSTF3, DDX39A, DDX39B, DHX38, EIF4A3, FIP1L1, MAGOH, MAGOHB, NCBP1, NCBP2, PABPN1, PAPOLA, POLDIP3, RBM8A, RNPS1, SARNP, SLU7, SRRM1, SRSF1, SRSF11, SRSF2, SRSF3, SRSF4, SRSF5, SRSF6, SRSF7, SRSF9, SYMPK, THOC1, THOC2, THOC3, THOC5, THOC6, THOC7, U2AF1, U2AF1L4, U2AF2, UPF3B, WDR33, ZC3H11A.
CPSF7 acts on and is acted on by [catalysis, same complex, shared input] CLP1, CPSF6, NUDT21, PCF11.
CPSF7 is functionally linked, without direction, to [same complex] AQR, BCAS2, BUD31, CCAR1, CD2BP2, CDC5L, CHERP, CRNKL1, CTNNBL1, CWC15, CWC22, CWC25, CWC27, DDX23, DDX42, DDX46, DDX5, DHX15, DHX16, DHX9, DNAJC8, EFTUD2, ELAVL1, ELAVL2, FUS, GPKOW, GTF2F1, GTF2F2, HNRNPA0, HNRNPA1, HNRNPA2B1, HNRNPA3, HNRNPC, HNRNPD, HNRNPF, HNRNPH1, HNRNPH2, HNRNPK, HNRNPL, HNRNPM, HNRNPR, HNRNPU, HNRNPUL1, HSPA8, ISY1, PCBP1, PCBP2, PHF5A, PLRG1, POLR2A, POLR2B, POLR2C, POLR2D, POLR2E, POLR2F, POLR2G, POLR2H, POLR2I, POLR2J, POLR2K, POLR2L, PPIE, PPIL1, PQBP1, PRCC, PRPF19, PRPF6, PRPF8, PTBP1, PUF60, RBM17, RBM22, RBM5, RBMX, SF3A1, SF3A2, SF3A3, SF3B1, SF3B2, SF3B3, SF3B4, SF3B5, SF3B6, SMNDC1, SNRNP200, SNRNP40, SNRPA1, SNRPB, SNRPB2, SNRPD1, SNRPD2, SNRPD3, SNRPE, SNRPF, SNRPG, SNRPN, SNW1, SRRM2, SRRT, SUGP1, TXNL4A, U2SURP, WBP11, XAB2, YBX1.